Organism: Homo sapiens
Source: DisGeNet, disease

Members (7):
ANO3, GABRG2, IMPA2, SCN1A, SCN1B, SCN2A, STX1B

Category: Seizure, Febrile, Simple